A compound

## Properties
Formula: C72H71Cl3N8O23
Exact mass: 1520.3698
Mol weight: 1522.7329

The compound described above: Chlorobiphenyl-desleucyl-vancomycin
KEGG compound C12036

## Cross-references
PubChem: 14191
ChEBI: 29554
